UDP-alpha-D-glucose:(20S)-protopanaxadiol 20-O-glucosyltransferase (configuration-inverting)
KEGG reaction R12382

[Equation]
UDP-glucose + Protopanaxadiol <=> UDP + Ginsenoside C-K

[Compounds]
* UDP (C00015, C9H14N2O12P2)
* UDP-glucose (C00029, C15H24N2O17P2)
* Protopanaxadiol (C20715, C30H52O3)
* Ginsenoside C-K (C22127, C36H62O8)

[Substrate-product pairs]
* Protopanaxadiol / Ginsenoside C-K (RC00262)

[Pathways]
* Biosynthesis of various plant secondary metabolites (map00999)
* Biosynthesis of secondary metabolites (map01110)

[Enzymes]
* ginsenoside 20-O-glucosyltransferase (EC 2.4.1.363)

[Orthologs]
* ginsenoside 20-O-glucosyltransferase (UGTPg1, K23520)
